EC 3.1.1.57: 2-pyrone-4,6-dicarboxylate lactonase (BRENDA)
KEGG pathways: Aminobenzoate degradation; Benzoate degradation; Microbial metabolism in diverse environments
MetaCyc pathways: gallate degradation II; methylgallate degradation; protocatechuate degradation I (meta-cleavage pathway); syringate degradation

Maruyama, K. Purification and properties of 2-pyrone-4,6-dicarboxylate hydrolase (1983), J. Biochem., 93, 557-565.
Organisms: Pseudomonas straminea
Natural substrates and products: 2-pyrone-4,6-dicarboxylate + H2O <=> 4-carboxy-2-hydroxyhexa-2,4-dienedioate (highly specific, various other lactones does not serve as substrates; product: product isomerizes to 4-oxalmesaconate)
Substrates and products: 2-pyrone-4,6-dicarboxylate + H2O <=> 4-carboxy-2-hydroxyhexa-2,4-dienedioate (highly specific; product: product isomerizes to 4-oxalmesaconate); no hydrolysis of gamma-butyrolactone, gamma-valerolactone, epsilon-caprolactone, gamma-n-decalactone, D-glucorono-gamma-lactone, mevalonolactone, 2-pyrone-6-carboxylate, coumalic acid, isodehydracetic acid, 4-hydroxy-6-methyl-2-pyrone and 4-methoxy-6-methyl-2-H-pyran-2-one
Inhibitors (-): Co(NO3)2 (inhibits hydrolysis reaction by 59.9%); Cu(NO3)2 (inhibits synthesis reaction); HgCl2; Mn(NO3)2 (inhibits hydrolysis reaction by 62.1%); monoiodoacetate had essentially no effect, Mg(NO3)2, Ni(NO3)2, Ca(NO3)2, Cr(NO3)3 and Fe(NO3)3 shows essentially no effect, KCN and various metal chelating reagents including EDTA, tiron, 1,10-phenanthroline, 2,2'-bipyridine, diethyldithiocarbonate and 8-hydroxyquinoline shows no significant effect; N-ethylmaleimide; p-chloromercuribenzoate; Zn(NO3)2 (inhibits hydrolysis reaction)
KM: 0.026 mM for 4-oxalmesaconate (pH 6.5, 24°C); 0.087 mM for 2-Pyrone-4,6-dicarboxylate (pH 8.5, 24°C)
Specific activity: 247 µmol/min/mg (purification of hydrolase activity)
Subunits: monomer (1 * 33000, SDS-PAGE)
Molecular weight: 31000 Da (gel filtration); 33000 Da (1 * 33000, SDS-PAGE)
pH optimum: 6-7.5 (2-pyrone-4,6-dicarboxylate synthesis); 8.5 (2-pyrone-4,6-dicarboxylate hydrolysis)
pI: 5.49 (isolelectric focusing at 6°C, LKB 8101 column pH 3.5-10.0)
Stability: aged enzyme preparation is fully reactivated by preincubation at 24°C for 10 min with an excess amount of dithiothreitol, cysteine or GSH
Storage: -20°C, 30% of the activity is lost on storage for 1 year; -20°C, purified enzyme can be stored for at least 2 months without appreciable loss in activity
Names used: 2-pyrone-4,6-dicarboxylate hydrolase

Maruyama, K.; Shibayama, T.; Ichikawa, A.; Sakou, Y.; Yamada, S.; Sugisaki, H. Cloning and characterization of the genes encoding enzymes for the protocatechuate meta-degradation pathway of Pseudomonas ochraceae NGJ1 (2004), Biosci. Biotechnol. Biochem., 68, 1434-1441.
Organisms: Pseudomonas straminea, Pseudomonas straminea NGJ1
Natural substrates and products: 2-pyrone-4,6-dicarboxylate + H2O <=> 4-oxalomesaconate (involved in the meta-degradation pathway for protocatechuate) [Pseudomonas straminea, Pseudomonas straminea NGJ1]
Substrates and products: 2-pyrone-4,6-dicarboxylate + H2O <=> 4-oxalomesaconate [Pseudomonas straminea, Pseudomonas straminea NGJ1]
KM: 0.025 mM for 4-oxalomesaconate (pH 6.5, 25°C) [Pseudomonas straminea]; 0.094 mM for 2-Pyrone-4,6-dicarboxylate (pH 8.5, 25°C) [Pseudomonas straminea]
Specific activity: 49.6 µmol/min/mg (recombinant protein from Escherichia coli, 25°C) [Pseudomonas straminea]; 495 µmol/min/mg (purified recombinant protein from Escherichia coli, 25°C) [Pseudomonas straminea]
Subunits: monomer (1 * 34345, calculated from the deduced amino acid sequence, native mass by gel filtration) [Pseudomonas straminea]
Molecular weight: 30000 Da (gel filtration) [Pseudomonas straminea]; 34345 Da (1 * 34345, calculated from the deduced amino acid sequence, native mass by gel filtration) [Pseudomonas straminea]
pH optimum: 6.5 (reverse reaction) [Pseudomonas straminea]; 8.5 (forward reaction) [Pseudomonas straminea]
Cloning: expressed in Escherichia coli [Pseudomonas straminea]
Purification: recombinant protein [Pseudomonas straminea]

Kamimura, N.; Aoyama, T.; Yoshida, R.; Takahashi, K.; Kasai, D.; Abe, T.; Mase, K.; Katayama, Y.; Fukuda, M.; Masai, E. Characterization of the protocatechuate 4,5-cleavage pathway operon in Comamonas sp. strain E6 and discovery of a novel pathway gene (2010), Appl. Environ. Microbiol., 76, 8093-8101.
Organisms: Comamonas sp., Comamonas sp. E6
Protein: D1MW98 (gene pmdD) [Comamonas sp., Comamonas sp. E6]
Natural substrates and products: 2-pyrone-4,6-dicarboxylate + H2O -> ? [Comamonas sp., Comamonas sp. E6]
Function: metabolism (proposed catabolic pathway for PCA by Comamonas sp. strain E6 and gene organization of the PCA45 pathway genes, involvement of orf1 harbouring gene pmdD in the PCA45 pathway, overview) [Comamonas sp.]; disruption of gene pmdD in E6, which encodes PDC hydrolase, results in a growth defect on protocatechuate, indicating that these gene is essential for the growth of E6 on protocatechuate [Comamonas sp.]
Expression: up-regulated (pmd promoter activity is enhanced 20fold when the cells grow in presence of protocatechuate. Inducers of the pmd operon are protocatechuic acid and 2-pyrone-4,6-dicarboxylate, but 2-pyrone-4,6-dicarboxylate is the more effective inducer) [Comamonas sp.]
Variants: disruption of gene pmdD in E6, which encodes PDC hydrolase, resultes in a growth defect on protocatechuate, indicating that these gene is essential for the growth of E6 on protocatechuate [Comamonas sp.]
pH optimum: 8.5 (assay at) [Comamonas sp.]
Temperature optimum: 30 °C (assay at) [Comamonas sp.]
Cloning: gene pmdD, DNA and amino acid sequence determination and analysis, the pmdUKEFDABC genes constitute an operon, the transcription start site of the pmd operon is mapped at 167 nucleotides upstream of the initiation codon of pmdU. Quantitative real-time RT-PCR expression analysis [Comamonas sp.]
Names used: 2-pyrone-4,6-dicarboxylate hydrolase [Comamonas sp.]; PDC hydrolase [Comamonas sp.]

Hobbs, M.E.; Malashkevich, V.; Williams, H.J.; Xu, C.; Sauder, J.M.; Burley, S.K.; Almo, S.C.; Raushel, F.M. Structure and catalytic mechanism of LigI: Insight into the amidohydrolase enzymes of cog3618 and lignin degradation (2012), Biochemistry, 51, 3497-3507.
Organisms: Sphingomonas paucimobilis
Protein: ligI (O87170)
Substrates and products: 2-pyrone-4,6-dicarboxylate + H2O <=> 4-oxalomesaconate (product: the product occurs in two tautomeric forms. 4-oxalomesaconate is predominant at pH 10, while at pH 6 4-carboxy-2-hydroxymuconate is observed)
Inhibitors (-): 5-hydroxyisophthalic acid; pyridine-2,4-dicarboxylic acid
Ki: 0.04 mM for 5-hydroxyisophthalic acid (pH 8.25, 30°C); 0.075 mM for pyridine-2,4-dicarboxylic acid (pH 8.25, 30°C)
KM: 0.041 mM for 2-Pyrone-4,6-dicarboxylate (H180C mutant protein, pH 8.25, 30°C); 0.048 mM for 2-Pyrone-4,6-dicarboxylate (wild type protein, pH 8.25, 30°C); 0.064 mM for 2-Pyrone-4,6-dicarboxylate (R183M mutant protein, pH 8.25, 30°C); 0.066 mM for 2-Pyrone-4,6-dicarboxylate (D248N mutant protein, pH 8.25, 30°C); 0.067 mM for 2-Pyrone-4,6-dicarboxylate (R217M mutant protein, pH 8.25, 30°C); 0.089 mM for 2-Pyrone-4,6-dicarboxylate (H33N mutant protein, pH 8.25, 30°C); 0.09 mM for 2-Pyrone-4,6-dicarboxylate (R124M mutant protein, pH 8.25, 30°C); 0.116 mM for 2-Pyrone-4,6-dicarboxylate (D248A mutant protein, pH 8.25, 30°C); 0.214 mM for 2-Pyrone-4,6-dicarboxylate (H180A mutant protein, pH 8.25, 30°C); 0.217 mM for 2-Pyrone-4,6-dicarboxylate (Y49F mutant protein, pH 8.25, 30°C); 0.238 mM for 2-Pyrone-4,6-dicarboxylate (Y156F mutant protein, pH 8.25, 30°C); 0.465 mM for 2-Pyrone-4,6-dicarboxylate (R130M mutant protein, pH 8.25, 30°C); 0.72 mM for 2-Pyrone-4,6-dicarboxylate (H31N mutant protein, pH 8.25, 30°C)
kcat: 0.0013 s-1 for 2-Pyrone-4,6-dicarboxylate (D248A mutant protein, pH 8.25, 30°C); 0.02 s-1 for 2-Pyrone-4,6-dicarboxylate (R124M mutant protein, pH 8.25, 30°C); 0.023 s-1 for 2-Pyrone-4,6-dicarboxylate (D248N mutant protein, pH 8.25, 30°C); 0.4 s-1 for 2-Pyrone-4,6-dicarboxylate (H31N mutant protein, pH 8.25, 30°C); 0.42 s-1 for 2-Pyrone-4,6-dicarboxylate (R217M mutant protein, pH 8.25, 30°C); 3.6 s-1 for 2-Pyrone-4,6-dicarboxylate (H33N mutant protein, pH 8.25, 30°C); 5 s-1 for 2-Pyrone-4,6-dicarboxylate (R130M mutant protein, pH 8.25, 30°C); 8 s-1 for 2-Pyrone-4,6-dicarboxylate (H180A mutant protein, pH 8.25, 30°C); 8.7 s-1 for 2-Pyrone-4,6-dicarboxylate (Y156F mutant protein, pH 8.25, 30°C); 26 s-1 for 2-Pyrone-4,6-dicarboxylate (Y49F mutant protein, pH 8.25, 30°C); 32 s-1 for 2-Pyrone-4,6-dicarboxylate (H180C mutant protein, pH 8.25, 30°C); 196 s-1 for 2-Pyrone-4,6-dicarboxylate (R183M mutant protein, pH 8.25, 30°C); 342 s-1 for 2-Pyrone-4,6-dicarboxylate (wild type protein, pH 8.25, 30°C)
kcat/KM: 0.016 mM-1 s-1 for 2-Pyrone-4,6-dicarboxylate (D248A mutant protein, pH 8.25, 30°C); 0.2 mM-1 s-1 for 2-Pyrone-4,6-dicarboxylate (D248N mutant protein, pH 8.25, 30°C); 0.2 mM-1 s-1 for 2-Pyrone-4,6-dicarboxylate (R124M mutant protein, pH 8.25, 30°C); 0.5 mM-1 s-1 for 2-Pyrone-4,6-dicarboxylate (H31N mutant protein, pH 8.25, 30°C); 6.3 mM-1 s-1 for 2-Pyrone-4,6-dicarboxylate (R217M mutant protein, pH 8.25, 30°C); 11 mM-1 s-1 for 2-Pyrone-4,6-dicarboxylate (R130M mutant protein, pH 8.25, 30°C); 37 mM-1 s-1 for 2-Pyrone-4,6-dicarboxylate (H180A mutant protein, pH 8.25, 30°C); 37 mM-1 s-1 for 2-Pyrone-4,6-dicarboxylate (Y156F mutant protein, pH 8.25, 30°C); 41 mM-1 s-1 for 2-Pyrone-4,6-dicarboxylate (H33N mutant protein, pH 8.25, 30°C); 120 mM-1 s-1 for 2-Pyrone-4,6-dicarboxylate (Y49F mutant protein, pH 8.25, 30°C); 780 mM-1 s-1 for 2-Pyrone-4,6-dicarboxylate (H180C mutant protein, pH 8.25, 30°C); 3000 mM-1 s-1 for 2-Pyrone-4,6-dicarboxylate (R183M mutant protein, pH 8.25, 30°C); 7100 mM-1 s-1 for 2-Pyrone-4,6-dicarboxylate (wild type protein, pH 8.25, 30°C)
Variants: D248A (prototypical metal-coordinating residue in the amidohydrolase superfamily); D248N (prototypical metal-coordinating residue in the amidohydrolase superfamily); H180A (prototypical metal-coordinating residue in the amidohydrolase superfamily); H180C (prototypical metal-coordinating residue in the amidohydrolase superfamily); H31N (prototypical metal-coordinating residue in the amidohydrolase superfamily); H33N (prototypical metal-coordinating residue in the amidohydrolase superfamily); R124M (active site residue); R130M (active site residue); R183M (active site residue); R217M (active site residue); Y156F (active site residue); Y49F (active site residue)
Crystal structure: sitting drop vapor diffusion method
Cloning: His-tagged version expressed in Escherichia coli BL21(DE3)
Purification: immobilized metal ion affinity chromatography (Ni2+), gel filtration
Names used: 2-pyrone-4,6-dicarboxylate lactonase; LigI

Zhang, S.; Ma, G.; Liu, Y.; Ling, B. Theoretical study of the hydrolysis mechanism of 2-pyrone-4,6-dicarboxylate (PDC) catalyzed by LigI (2015), J. Mol. Graph. Model., 61, 21-29 .
Organisms: Sphingobium sp., Sphingobium sp. NBRC 103272
Protein: ligI (O87170) [Sphingobium sp., Sphingobium sp. NBRC 103272]
Substrates and products: 2-oxo-2H-pyran-4,6-dicarboxylate + H2O -> (1E)-4-oxobut-1-ene-1,2,4-tricarboxylate [Sphingobium sp., Sphingobium sp. NBRC 103272]; the catalytic reaction contains the nucleophilic attack, the cleavage of C-O bond of lactone (substrate) and the intramolecular proton transfer. The intermediate has two intramolecular proton transfer pathways, leading to two final hydrolysis products. According to the energy profile, 4-carboxy-2-hydroxymuconate is the main hydrolysis product, and the isomerization between 4-carboxy-2-hydroxymuconate and 4-oxalomesaconate is suggested to occur in solvent. Residue Asp248 acts as a general base to activate the hydrolytic water molecule. Residues His31, His33 and His180 play assistant roles [Sphingobium sp., Sphingobium sp. NBRC 103272]
Names used: LigI [Sphingobium sp.]